# TPP regulon

Organism: Rhodoferax ferrireducens DSM 15236
Source: RegPrecise 3
Regulator type: RNA regulatory element
Size: 12 genes in 4 operons
Method: comparative genomics reconstruction; positions are relative to the first gene's start codon

Regulated operons:
- cytX-thiO-thiS-thiG-thiE. Element: CATTTCGCTAGGGGT... at -187 (score 54.3). Genes: cytX (Rfer_2463): Predicted hydroxymethylpyrimidine transporter CytX; thiO (Rfer_2464): Glycine oxidase ThiO (EC 1.4.3.19); thiS (Rfer_2465): Sulfur carrier protein ThiS; thiG (Rfer_2466): Thiazole biosynthesis protein ThiG; thiE (Rfer_2467): Thiamin-phosphate pyrophosphorylase (EC 2.5.1.3).
- thiC. Element: CGCCCTGCCCGGGGT... at -197 (score 60.8). Genes: thiC (Rfer_1708): Thiamin biosynthesis protein ThiC.
- thiB-thiP-thiQ. Element: GCGAGTTCACCGGGG... at -140 (score 54.9). Genes: thiB (Rfer_3246): Thiamin ABC transporter, substrate-binding component; thiP (Rfer_3245): Thiamin ABC transporter, permease protein; thiQ (Rfer_3244): Thiamin ABC transporter, ATP-binding protein.
- thiM-thiE-thiD. Element: CCGTGCTTGCTAGAG... at -137 (score 60.4). Genes: thiM (Rfer_2472): Hydroxyethylthiazole kinase (EC 2.7.1.50); thiE (Rfer_2471): Thiamin-phosphate pyrophosphorylase (EC 2.5.1.3); thiD (Rfer_2470): Phosphomethylpyrimidine kinase (EC 2.7.4.7).

Biological process: Thiamine biosynthesis
Effector: Thiamine pyrophosphate
Regulator family: RF00059
Regulog: TPP - Comamonadaceae
